Relations of Homo sapiens SUOX in PathBank, through Pathway Commons
Pathway Commons derived these pairs by rule from the database's reactions. Any PMIDs belong to those reactions, and may not test the pair.

SUOX catalyses a step that follows the step catalysed by AOX1; MAOA; MAOB.